Active compounds and molecular mechanism of Xuefu Zhuyu decoction for atherosclerosis, based on network pharmacology and molecular docking
Potential active compounds and molecular mechanism of Xuefu Zhuyu decoction for atherosclerosis, based on network pharmacology and molecular docking. Yingyun Li, et al. Medicine (Baltimore). 2022 Aug 12;101(32):e29654. PMC9371493, F8

AGE-RAGE signaling pathway of XFZYD. XFZYD = Xuefu Zhuyu decoction.

Automatic matches of the figure's words to Homo sapiens gene names (unchecked): JAK2, STAT3, SELE, MMP2, TNF, TF, PIN1
